Berzins2022 - Crypthecodinium cohnii medium scale model (BioModels MODEL2112300001): C5-Branched dibasic acid metabolism
Organism: Crypthecodinium cohnii
1 reaction.

1. Acetolactate synthase (ACLS), EC 2.2.1.6
   CO2 + (S)-2-Acetolactate <=> 2 Pyruvate  (cytoplasm)
   Note: Included by getKEGGModelForOrganism (using HMMs)